Urea degradation in Haemophilus influenzae (strain 86-028NP)

Class: Nitrogen metabolism

Sub-pathway: CO(2) and NH(3) from urea (urease route)
Step 1 of 1: Urease subunit gamma, gene ureA (NTHI0667), UniProt Q4QN07, EC 3.5.1.5
  urea + 2 H2O + H(+) = hydrogencarbonate + 2 NH4(+) [RHEA:20557]
  Location: Cytoplasm
  Evidence for the pathway: by sequence model
Step 1 of 1: Urease subunit beta, gene ureB (NTHI0666), UniProt Q4QN08, EC 3.5.1.5
  urea + 2 H2O + H(+) = hydrogencarbonate + 2 NH4(+) [RHEA:20557]
  Location: Cytoplasm
  Evidence for the pathway: by sequence model
Step 1 of 1: Urease subunit alpha, gene ureC (NTHI0665), UniProt Q4QN09, EC 3.5.1.5
  urea + 2 H2O + H(+) = hydrogencarbonate + 2 NH4(+) [RHEA:20557]
  Cofactors: Ni cation
  Location: Cytoplasm
  Evidence for the pathway: by sequence model
